Map1lc3b (MGI:MGI:1914693)
GO-CAM causal activity model. Organism: Mus musculus.

Annotated activities:
- Map1lc3b acts causally upstream of or within positive regulation of mucus secretion [mutant phenotype: PMID 24185898]
- Map1lc3b has protein binding; input Atg7 [physical interaction: PMID 11890701]
Other statements:
- Map1lc3b (located in autolysosome) [direct assay: PMID 26284655]
- Map1lc3b (located in autophagosome) [direct assay: PMID 22783020]
- Map1lc3b (located in membrane (part of goblet cell)) [direct assay: PMID 24185898]